SynGO synapse annotation of Atp6v0e2
Organism: Rattus norvegicus
Type: Gene Ontology causal activity model
Rationale: This annotation is part of a systematic annotation of all synaptic vesicle V-ATPases. Rationale: The luminal V-ATPase is known to be present in the membrane of synaptic vesicles where it drives the import of neurotransmitter molecules via a range of antiporter protein complexes (PMID:28383767). The mammalian V-ATPases consists of a peripheral V1 domain and an integral V0 domain (PMID: 16524922). Two-step differential centrifugation and a high-affinity effector protein SidK was used to purify mammalian V-ATPase subunit homologs from synaptic vesicles of rat brain. SDS-PAGE was used to isolate V-ATPase subunits (Fig1B and S1A) and was subjected to mass spectrometry for subunit identification (Fig1C and S1B). Cryogenic Electron Microscopy was used to yield 3D atomic maps of the V-ATPase V1 (Fig 1D, 2A, S5 and S7) and V0 subunits (Fig3A) and demonstrates that ATP6V0E2 is part of the V0 domain of mammalian V-ATPase. - Based on the known transmembrane topology of the protein, the "integral component of ... membrane" term was chosen.. Experimental description: Membranes enriched for synaptic vesicles were collected from adult Norwegian rat brains. SidK1-278-3xFLAG solution applied to agarose beads and centrifuged. The flow through was then subjected to SDS-PAGE, mass spectropmetry and cryoEM.

Annotated activities:
1. activity of Atp6v0e2 [PMID 32165585]
   occurs in: synaptic vesicle membrane [PMID 32165585]

Gene products: Atp6v0e2